glutathione-independent formaldehyde dehydrogenase (fdhA, PA5421)

Organism: Pseudomonas aeruginosa PAO1
Location: Cytoplasmic
General function: metabolic process, methane metabolic process, oxidation-reduction process
Specific function: arginine deiminase activity, oxidoreductase activity, zinc ion binding